Caption: (A) The initial transformation in the biosynthetic pathway for the phosphoramidate modification of the sugar residues in the bacterial capsular polysaccharides (CPS) proceeds via direct phosphorylation of the amide nitrogen of l-glutamine with ATP by a specific L-glutamine kinase (EC 2.7.3.13) to form N-phospho-l-glutamine (16). (B) Compound 16 is a precursor for P–N bond-containing sugar residues (17, 18) of the CPS and it is proposed to undergo a series of transformations before the formation of the final CPS product (with the formation of inorganic phosphoramidate (33) and 3′-Phospho-5′-cytidine diphosphoramidate (34) as P–N bond-containing intermediates) [,,,]. Enzymes from Campylobacter jejuni CPS biosynthetic gene cluster with the known function in the CPS biosynthetic pathway are marked in bold font.
Paper: Natural Products Containing ‘Rare’ Organophosphorus Functional Groups. Janusz J. Petkowski, et al. Molecules. 2019 Mar;24(5):866. PMC6429109, F3
Pathway figure: Natural Products Containing ‘Rare’ Organophosphorus Functional Groups
